Dnah10 (MGI:MGI:1860299)
Organism: Mus musculus
Type: Gene Ontology causal activity model

Annotated activities:
- Dnah10 has microtubule motor activity [PMID 9373155]
- Dnah10 acts causally upstream of or within cilium movement [PMID 9373155]
Other statements:
- Dnah10 (part of inner dynein arm) [PMID 9373155]